Compound: Tetrachlorocatechol
KEGG compound C18240
Also called: Tetrachloro-1,2-benzenediol

Properties:
* Formula: C6H2Cl4O2
* Exact mass: 245.8809
* Mol weight: 247.88

Reactions:
* cis-Chlorobenzene dihydrodiol + NAD+ <=> Tetrachlorocatechol + NADH + H+ (R09132, EC 1.3.1.-)
* cis-Chlorobenzene dihydrodiol + NADP+ <=> Tetrachlorocatechol + NADPH + H+ (R09133, EC 1.3.1.-)
* Tetrachlorocatechol + Oxygen <=> Tetrachloro-cis,cis-muconate (R09134, EC 1.13.11.1)

Pathways:
* Chlorocyclohexane and chlorobenzene degradation (map00361)
* Microbial metabolism in diverse environments (map01120)
* Degradation of aromatic compounds (map01220)

Cross-references:
* CAS: 1198-55-6
* PubChem: 103061422
* KNApSAcK: C00016089
